carbendazim
Homo sapiens, Comparative Toxicogenomics Database, MeSH C006698

Carbendazim results in increased expression of mRNA:
- CYP2A6, CYP2B6, CYP3A4 (PMID 22310298)
- SERPINE2, TIMP1, TIMP2 (PMID 25530041)
- CYP1A1, CYP1A2 (PMID 21784029)
- ANXA10 (PMID 32194361)
- CYP19A1 (PMID 14691014)

Carbendazim results in decreased expression of mRNA:
- ITGA5, ITGB1, MMP2, MMP9, PLAU (PMID 25530041)
- ARG1, CYP7A1, G6PC1 (PMID 32194361)

Carbendazim results in increased expression of protein:
- CYP1A1, CYP1A2 (PMID 21784029)
- NFE2L2 (PMID 30851412)

Carbendazim results in increased activity of protein:
- CASP3 (PMID 30851412)
- CYP19A1 (PMID 14691014)

Carbendazim results in decreased expression of protein:
- CYP2C19, CYP7A1 (PMID 32194361)

Carbendazim results in decreased activity of protein:
- CYP2D6 (PMID 20183062)

Carbendazim affects the activity of protein:
- TP53 (PMID 35435491)

Interactions in context:
- carbendazim inhibits the reaction [pregna-4,17-diene-3,16-dione results in decreased activity of NR1H4 protein] (PMID 25257666)

Effects on cell and tissue processes:
- beta-Naphthoflavone inhibits the reaction [carbendazim results in increased apoptotic process], in Hep G2 Cells (PMID 27286660)
- carbendazim results in increased apoptotic process, in Hep G2 Cells (PMID 27286660)
- carbendazim results in decreased cell population proliferation, in Breast, Cell Line, Tumor, Microtubules (PMID 19001156)
- carbendazim results in decreased cellular metabolic process, in A549 Cells (PMID 30851412)
- AHR protein affects the reaction [carbendazim results in increased detection of oxidative stress], in Hep G2 Cells (PMID 27286660)
- carbendazim results in increased detection of oxidative stress, in Hep G2 Cells (PMID 27286660)
- carbendazim results in increased detection of oxidative stress, in HEK293 Cells (PMID 27286660)
- carbendazim results in increased detection of oxidative stress, in Urinary Bladder, Cell Line, Tumor (PMID 27286660)
- carbendazim results in decreased electron transport chain, in A549 Cells, Mitochondria (PMID 30851412)
- [carbendazim results in increased negative regulation of mitotic cell cycle] which results in decreased G0 to G1 transition, in A549 Cells (PMID 30851412)
- [carbendazim results in increased negative regulation of mitotic cell cycle] which results in increased G2/M transition of mitotic cell cycle, in A549 Cells (PMID 30851412)
- [sodium arsenite affects heterocycle metabolic process] which results in decreased abundance of carbendazim, in Hep G2 Cells (PMID 38734222)
- carbendazim results in increased negative regulation of G2/M transition of mitotic cell cycle, in MCF-7 Cells (PMID 25543211)
- beta-Naphthoflavone inhibits the reaction [carbendazim results in increased negative regulation of mitotic cell cycle], in Hep G2 Cells (PMID 27286660)
- carbendazim results in increased negative regulation of mitotic cell cycle, in Hep G2 Cells (PMID 27286660)
- carbendazim results in increased negative regulation of mitotic cell cycle, in A549 Cells (PMID 30851412)
- carbendazim results in increased positive regulation of apoptotic process, in Trophoblasts, Cell Line (PMID 25530041)
- Buthionine Sulfoximine promotes the reaction [carbendazim results in increased positive regulation of cell death], in Hep G2 Cells (PMID 20654549)
- carbendazim results in increased positive regulation of cell death, in Hep G2 Cells (PMID 20654549)
- carbendazim results in decreased positive regulation of mitotic cell cycle, in Trophoblasts, Cell Line (PMID 25530041)
- carbendazim results in decreased positive regulation of trophoblast cell migration, in Trophoblasts, Cell Line (PMID 25530041)
- carbendazim results in increased reactive oxygen species biosynthetic process, in A549 Cells, Intracellular Space (PMID 30851412)
